Relations of Homo sapiens MARCKS in HumanCyc, through Pathway Commons
Pathway Commons derived these pairs by rule from the database's reactions. Any PMIDs belong to those reactions, and may not test the pair.

MARCKS catalyses a step that follows the step catalysed by OGA [PMID 11788610].